RBPMS: innate immunity interactions
Curated in InnateDB. Organism: Homo sapiens.

- AES interacts with RBPMS (physical association). two hybrid, PMID 25416956
- BBS2 interacts with RBPMS (physical association). two hybrid, PMID 25416956
- RBPMS interacts with SMUG1 (physical association). pull down, T cell, embryonic kidney cell line, PMID 16189514; affinity chromatography technology, PMID 16189514